EC 3.4.22.58: caspase-5 (BRENDA)
Reaction: strict requirement for Asp at the P1 position. It has a preferred cleavage sequence of Tyr-Val-Ala-Asp-/- but also cleaves at Asp-Glu-Val-Asp-/-
Class: Hydrolases > Acting on peptide bonds (peptidases) > Cysteine endopeptidases
Synonyms: C14.008, cas-5, caspase 5, caspase-5, caspase-5/a, caspase-5/b, ICE(rel)-III, ICErelIII/TY, ICH-3 protease, transcript Y, TY, TY protease

Garcia-Calvo, M.; Peterson, E.P.; Leiting, B.; Ruel, R.; Nicholson, D.W.; Thornberry, N.A. Inhibition of human caspases by peptide-based and macromolecular inhibitors (1998), J. Biol. Chem., 273, 32608-32613.
Organisms: Homo sapiens
Inhibitors (-): acetyl-AEVD-aldehyde; acetyl-DEVD-aldehyde; acetyl-IETD-aldehyde; acetyl-WEHD-aldehyde; acetyl-YVAD-aldehyde; benzyloxycarbonyl-Val-Ala-Asp-fluoromethylketone (t1/2 at 0.001 mM); cowpox serpin CrmA
Ki: the Ki-value for cowpox serpin CrmA is below below 0.1 nM; 0.000043 mM for acetyl-WEHD-aldehyde (pH 7.5, 25°C); 0.000163 mM for acetyl-YVAD-aldehyde (pH 7.5, 25°C); 0.000205 mM for acetyl-IETD-aldehyde (pH 7.5, 25°C); 0.000223 mM for acetyl-WEHD-aldehyde (pH 7.5, 25°C); 0.000438 mM for acetyl-AEVD-aldehyde (pH 7.5, 25°C)

Garcia-Calvo, M.; Peterson, E.P.; Rasper, D.M.; Vaillancourt, J.P.; Zamboni, R.; Nicholson, D.W.; Thornberry, N.A. Purification and catalytic properties of human caspase family members (1999), Cell Death Differ., 6, 362-369.
Organisms: Homo sapiens
Substrates and products: acetyl-WEHD-7-amido-4-methylcoumarin + H2O -> acetyl-WEHD + 7-amino-4-methylcoumarin (optimal tetrapeptide recognition motif)
KM: 0.015 mM for acetyl-WEHD-7-amido-4-methylcoumarin (pH 7-5-8.0)
kcat: 2.3 s-1 for acetyl-WEHD-7-amido-4-methylcoumarin (pH 7-5-8.0)
pH optimum: 7.5-8 (cleavage of acetyl-WEHD-7-amido-4-methylcoumarin)

Chang, H.Y.; Yang, X. Proteases from cell suicide: functions and regulation of caspases (2000), Microbiol. Mol. Biol. Rev., 64, 821-846.
Organisms: Homo sapiens
Natural substrates and products: additional information; comment, then products: the enzyme is involved in cytokine activation (not stated)
Substrates and products: the preferred cleavage sequence is WEHD-/- or LEHD-/-; products: (not stated); the enzyme is involved in cytokine activation; products: (not stated)

Thornberry, N.A.; Rano, T.A.; Peterson, E.P.; et al. A combinatorial approach defines specificities of members of the caspase family and granzyme B. Functional relationships established for key mediators of apoptosis (1997), J. Biol. Chem., 272, 17907-17911.
Organisms: Homo sapiens
Substrates and products: the preferred cleavage sequence is WEHD-/- or LEHD-/-
Post-translational modification: proteolytic modification (activation site is WVRD (P4,P3,P2,P1))

Wang, S.; Miura, M.; Jung, Y.K.; Zhu, H.; Gagliardini, V.; Shi, L.; Greenberg, A.H.; Yuan, J. Identification and characterization of Ich-3, a member of the interleukin-1beta converting enzyme (ICE)/Ced-3 family and an upstream regulator of ICE (1996), J. Biol. Chem., 271, 20580-20587.
Organisms: Mus musculus
Natural substrates and products: Ich-3 may mediate apoptosis induced by granzyme B. Ich-3 does not process pro-interleukin-1beta directly but does promote pro-interleukin-1beta processing by ICE. Ich-3 may play a very important role in apoptosis and inflammatory responses and may be an upstream regulator of ICE
Source tissue: thymus
Cloning: overexpression in Escherichia coli, Rat-1 or HeLa cells

Faucheu, C.; Blanchet, A.M.; Collard-Dutilleul, V.; Lalanne, J.L.; Diu-Hercend, A. Identification of a cysteine protease closely related to interleukin-1 beta-converting enzyme (1996), Eur. J. Biochem., 236, 207-213.
Organisms: Homo sapiens
Protein: CASP5 (P51878)
Natural substrates and products: the enzyme is able to induce apoptosis when overexpressed in COS cells
Substrates and products: the enzyme fails to process the interleukin-1beta precursor, activity is dependent on the presence of a cysteine residue at position 245
Cloning: overexpression in COS cells

Munday N.A.; Vaillancourt J.P.; Ali A.; Casano F.J.; Miller D.K.; Molineaux S.M.; Yamin T.T.; Yu V.L.; Nicholson D.W. Molecular cloning and pro-apoptotic activity of ICErelII and ICErelIII, members of the ICE/CED-3 family of cysteine proteases (1995), J. Biol. Chem., 270, 15870-15876.
Organisms: Homo sapiens
Protein: CASP5 (P51878)
Substrates and products: pro-caspase-5 + H2O -> ? (caspase-5 has protease activity on its own precursor)
Source tissue: liver; lung; no activity detected in brain; placenta; spleen
Post-translational modification: proteolytic modification (synthesized as a larger proenzyme which is proteolytically processed to form a heterodimeric active enzyme)

Kamada, S.; Funahashi, Y.; Tsujimoto, Y. Caspase-4 and caspase-5, members of the ICE/CED-3 family of cysteine proteases, are CrmA-inhibitable proteases (1997), Cell Death Differ., 4, 473-478.
Organisms: Homo sapiens
Natural substrates and products: overexpression induces apoptosis
Substrates and products: CrmA + H2O -> ?; the enzyme cleaves the substrates in the order of increasing efficiency: p35, pro-caspase-3, CrmA; p35 + H2O -> ?; pro-caspase-3 + H2O -> p12 + pro-p17
Inhibitors (-): acetyl-YVAD-aldehyde (no inhibition); CrmA (inhibits cleavage of pro-caspase-3)

Fassy, F.; Krebs, O.; Rey, H.; Komara, B.; Gillard, C.; Capdevila, C.; Yea, C.; Faucheu, C.; Blanchet, A.M.; Miossec, C.; Diu-Hercend, A. Enzymic activity of two caspases related to interleukin-1beta-converting enzyme (1998), Eur. J. Biochem., 253, 76-83.
Organisms: Homo sapiens
Natural substrates and products: the production of the enzyme induces the activation of an endogenous 32000 Da putative cysteine protease (CPP32) like caspase
Substrates and products: interleukin-1beta + H2O -> ? (50 nM enzyme partly cleaves interleukin-1beta into the 28000 Da form and a very faint 17500 Da band can be detected, with other dilutions of TY no cleavage is detected); very little efficiency on caspase-1 substrates; succinyl-YVAD-7-amido-4-methylcoumarin + H2O -> succinyl-YVAD + 7-amino-4-methylcoumarin
Inhibitors (-): acetyl-DEVD-aldehyde; acetyl-YVAD-aldehyde
Ki: 0.0008 mM for acety-YVAD-aldehyde (pH 7.5, 37°C); 0.0014 mM for acety-DEVD-aldehyde (pH 7.5, 37°C)
KM: 0.86 mM for succinyl-YVAD-7-amido-4-methylcoumarin (pH 7.5, 37°C)
Post-translational modification: proteolytic modification (auto maturation)
Cloning: the enzyme is expressed in baculovirus-infected insect cells, as a 30000 Da protein lacking the propeptide

Eckhart, L.; Kittel, C.; Gawlas, S.; Gruber, F.; Mildner, M.; Jilma, B.; Tschachler, E. Identification of a novel exon encoding the amino-terminus of the predominant caspase-5 variants (2006), Biochem. Biophys. Res. Commun., 348, 682-688.
Organisms: Homo sapiens
Protein: CASP5 (P51878)
Source tissue: peripheral blood mononuclear cell
Subunits: x * 50000, SDS-PAGE; x * 55000, SDS-PAGE
Molecular weight: 50000 Da (x * 50000, SDS-PAGE); 55000 Da (x * 55000, SDS-PAGE)
Cloning: expression in 293-cells
Names used: caspase-5; caspase-5/a; caspase-5/b

Trojan, J.; Brieger, A.; Raedle, J.; Weber, N.; Kriener, S.; Kronenberger, B.; Caspary, W.F.; Zeuzem, S. BAX and caspase-5 frameshift mutations and spontaneous apoptosis in colorectal cancer with microsatellite instability (2004), Int. J. Colorectal Dis., 19, 538-544.
Organisms: Homo sapiens
Source tissue: colorectal cancer cell
Names used: cas-5; caspase-5

Offman, J.; Gascoigne, K.; Bristow, F.; Macpherson, P.; Bignami, M.; Casorelli, I.; Leone, G.; Pagano, L.; Sica, S.; Halil, O.; Cummins, D.; Banner, N.R.; Karran, P. Repeated sequences in CASPASE-5 and FANCD2 but not NF1 are targets for mutation in microsatellite-unstable acute leukemia/myelodysplastic syndrome (2005), Mol. Cancer Res., 3, 251-260.
Organisms: Homo sapiens
Source tissue: acute myelocytic leukemia cell line
Names used: caspase-5

Gao, J.; Wells, J.A. Identification of specific tethered inhibitors for caspase-5 (2012), Chem. Biol. Drug Des., 79, 209-215.
Organisms: Homo sapiens
Inhibitors (-): identification of specific tethered inhibitors for caspase-5, screening, overview. A naphthyl-thiazole-containing molecule selectively inhibits and labels the allosteric cysteine in the p10 subunit of caspase-5, but causes very little inhibition or labeling of caspase-1. Some of allosteric tethered compounds to caspase-5 do not inhibit its enzymatic activity, suggesting that thiol-labeling itself is not sufficient to drive inhibition
KM: allosteric site on caspase-5

Bian, Z.M.; Elner, S.G.; Khanna, H.; Murga-Zamalloa, C.A.; Patil, S.; Elner, V.M. Expression and functional roles of caspase-5 in inflammatory responses of human retinal pigment epithelial cells (2011), Invest. Ophthalmol. Vis. Sci., 52, 8646-8656.
Organisms: Homo sapiens
Substrates and products: WEHD-4-nitroanilide + H2O -> WEHD + 4-nitroaniline
Activators (+): activation of caspase-5 is enhanced by ATP and endoplasmic reticulum stress inducers, and 2.2-5.4fold by interleukin-1beta, TNF-alpha, lipopolysaccharide and hRPE cell co-culture, but not by IFN-gamma
Inhibitors (-): dexamethasone, interleukin-10, and triamcinolone acetonide block activation of caspase-5. Activation of caspase-5 is also inhibited by caspase-1-specific inhibitor Z-YVAD-FMK; Z-VAD-fluoromethylketone (pan-caspase inhibitor); Z-WEHD-fluoromethylketone (a caspase-5 and -1 inhibitor)
Function: malfunction (caspase-5 knockdown by shRNA reduces caspase-1 protein expression and activation and inhibited TNF-alphainduced interleukin-8 and MCP-1); physiological function (functional roles of caspase-5 in inflammatory responses of human retinal pigment epithelial cells. Involvement of caspase-5 in tunicamycin-induced apoptotic cell death, similar to caspase-4, EC 3.4.22.57)
Expression: down-regulated (expression of caspase-5 is inhibited by caspase-1-specific inhibitor Z-YVAD-fluoromethylketone); up-regulated (caspase-5 is induced 1.9-2.3fold by interleukin-1beta, TNF-alpha, lipopolysaccharide and hRPE cell co-culture, but not by IFN-gamma)
Source tissue: retinal pigment epithelial cell (primary cultured hRPE cells, telomerase-immortalized hTERT-RPE1 cells)
Variants: stable knockdown of caspase-5 by shRNA3554

Lopez, D.; Jimenez, M.; Garcia-Calvo, M.; Del Val, M. Concerted antigen processing of a short viral antigen by human caspase-5 and -10 (2011), J. Biol. Chem., 286, 16910-16913.
Organisms: Homo sapiens
Substrates and products: MDIGAYPHFMPTNLAGDPY + H2O -> AYPHFMPTNLA + AYPHFMPTNLAGD + DIGAYPHFMPTNLAG + IGAYPHFMPTNLAGD + MDIGAYPHFMPTNL + MDIGAYPHFMPTNLA + MDIGAYPHFMPTNLAGD + MDIGAYPHFMPTNLAGDP + Met + MDIG + Met-Asp + Tyr + Pro-Tyr + GDPY + DPY (product: quantitative product mass spectrometric analysis, overview)
Inhibitors (-): no inhibition by DEVD-CHO; WEHD-CHO; YVAD-CHO
Function: physiological function (caspase-5 is an initiator caspase of proinflammatory and apoptotic pathways induced by vaccinia infection. The processing of a short vaccinia virus-encoded antigen can take place by a proteasome-independent pathway involving initiator caspase-5 and -10, which generate antigenic peptides recognized by CD8+ T lymphocytes. Each enzyme can use the degradation products of the other as substrate for new cleavages, indicating concerted endoproteolytic activity of caspase-5 and -10, EC 3.4.22.58 and EC 3.4.22.63)
Source tissue: T-lymphocyte
pH optimum: 7.5 (assay at)
Temperature optimum: 22 °C (assay at room temperature)

Bitto, N.J.; Baker, P.J.; Dowling, J.K.; Wray-McCann, G.; De Paoli, A.; Tran, L.S.; Leung, P.L.; Stacey, K.J.; Mansell, A.; Masters, S.L.; Ferrero, R.L. Membrane vesicles from Pseudomonas aeruginosa activate the noncanonical inflammasome through caspase-5 in human monocytes (2018), Immunol. Cell Biol., 96, 1120-1130 .
Organisms: Homo sapiens
Protein: CASP5 (P51878)
Function: physiological function (membrane vesicles from Pseudomonas aeruginosa activate the noncanonical inflammasome in human monocytes through caspase-5)
Source tissue: monocyte

Vigano, E.; Diamond, C.E.; Spreafico, R.; Balachander, A.; Sobota, R.M.; Mortellaro, A. Human caspase-4 and caspase-5 regulate the one-step non-canonical inflammasome activation in monocytes (2015), Nat. Commun., 6, 8761 .
Organisms: Homo sapiens
Protein: CASP5 (P51878)
Function: physiological function (caspase-4 and caspase-5 are the key determinants of one-step inflammasome activation in human monocyte. The contribute to TLR4-mediated IL-1alpha/beta release from human monocytes)
Source tissue: monocyte

Hattinger, E.; Wolf, R. Caspase-5 rescues UVB-dependent IL-1beta activity in ASC-deficient epidermal keratinocytes (2016), Photodermatol. Photoimmunol. Photomed., 32, 165-167 .
Organisms: Homo sapiens
Protein: CASP5 (P51878)
Function: physiological function (caspase-5 rescues UVB-dependent IL-1beta activity in apoptosis-associated speck-like protein containing a CARD (ASC)-deficient epidermal keratinocyte)
Source tissue: keratinocyte